Curated chemical-gene interactions, Comparative Toxicogenomics Database
Organism: Homo sapiens

The compound results in increased expression of mRNA:
- ABCB1 (PMID 19746521)
- CYP3A4 (PMID 16565514)

The compound results in increased expression of protein:
- CYP3A4 (PMID 28916285)

The compound affects the localization of protein:
- NR1I2 (PMID 19746521)

The compound binds to protein:
- NR1I2 (PMID 24819614)

The compound results in increased activity of protein:
- NR1I2 (PMID 21127053)

Interactions in context:
- [the compound results in increased activity of NR1I2 protein] which results in increased expression of ABCB1 mRNA (PMID 19746521)
- allyl isothiocyanate inhibits the reaction [NR1I2 protein promotes the reaction [the compound results in increased expression of CYP3A4 mRNA]] (PMID 25069801)
- allyl isothiocyanate inhibits the reaction [the compound results in increased expression of CYP3A4 mRNA] (PMID 25069801)
- bisphenol S affects the reaction [the compound results in increased expression of CYP3A4 protein] (PMID 28916285)
- NR1I2 protein promotes the reaction [the compound results in increased expression of CYP3A4 mRNA] (PMID 25069801)
- [the compound binds to and results in increased activity of NR1I2 protein] which results in increased expression of CYP3A4 mRNA (PMID 23845848)
- the compound promotes the reaction [NR1I2 results in increased expression of CYP3A4 mRNA] (PMID 17998298)
- [the compound results in increased activity of NR1I2 protein] which results in increased expression of CYP3A4 mRNA (PMID 19746521, 21127053)
- the compound binds to and results in increased activity of NR1I2 protein (PMID 22223399, 22314385, 23845848)
- [the compound results in increased activity of NR1I2 protein] which results in decreased susceptibility to Paclitaxel (PMID 19746521)
- [the compound results in increased activity of NR1I2 protein] which results in decreased susceptibility to Tamoxifen (PMID 19746521)

Effects on cell and tissue processes:
- the compound results in increased cellular response to inorganic substance, in Aortic Valve, Stromal Cells, Cells, Cultured (PMID 30963258)
- [the compound results in increased cellular response to inorganic substance] which results in increased susceptibility to Phosphates, in Aortic Valve, Stromal Cells, Cells, Cultured (PMID 30963258)

Compound: SR 12813 (MeSH C100355)
